Compound: Handelin
KEGG compound C17613

Properties:
Formula: C32H40O8
Exact mass: 552.2723
Mol weight: 552.65

Cross-references:
CAS: 62687-22-3
PubChem: 163311804
KNApSAcK: C00020977
